Relations of Homo sapiens SGO1-AS1 in Comparative Toxicogenomics Database, through Pathway Commons

SGO1-AS1 is affected by Lactic Acid [PMID 30851411]; S-(1,2-dichlorovinyl)-L-cysteine [PMID 35811015]; gold molecular entity [PMID 34973136].